# protein SOV1, mitochondrial
KEGG ortholog K17674
Symbol: SOV1

Genes in model organisms
* Saccharomyces cerevisiae (budding yeast): SOV1
